RHEA:12512: D-aspartate oxidase

Enzyme classification: EC 1.4.3.1, D-aspartate oxidase; EC 1.4.3.15, D-glutamate(D-aspartate) oxidase
Equation: D-aspartate + O2 + H2O = oxaloacetate + H2O2 + NH4(+)
Left side:
- D-aspartate [D-aspartate(1−)]: CHEBI:29990; formula C4H6NO4, charge -1; SMILES [NH3+][C@H](CC(=O)[O-])C(=O)[O-]
- O2 [dioxygen]: CHEBI:15379; formula O2, charge 0; SMILES O=O
- H2O [water]: CHEBI:15377; formula H2O, charge 0; SMILES O
Right side:
- oxaloacetate [oxaloacetate(2−)]: CHEBI:16452; formula C4H2O5, charge -2; SMILES O=C([O-])CC(=O)C(=O)[O-]
- H2O2 [hydrogen peroxide]: CHEBI:16240; formula H2O2, charge 0; SMILES OO
- NH4(+) [ammonium]: CHEBI:28938; formula H4N, charge 1; SMILES [NH4+]
Reaction SMILES (left to right): [NH3+][C@H](CC(=O)[O-])C(=O)[O-].O=O.[H]O[H]>>O=C([O-])CC(=O)C(=O)[O-].[H]OO[H].[H][N+]([H])([H])[H]
Status: approved, chemically balanced.
Gene Ontology function: GO:0008445 D-aspartate oxidase activity
Cross-references: MetaCyc D-ASPARTATE-OXIDASE-RXN; Reactome R-HSA-6810076.4; KEGG R00359
Specific form of: a D-alpha-amino acid + O2 + H2O = a 2-oxocarboxylate + H2O2 + NH4(+) (RHEA:21816)

Enzymes curated in Swiss-Prot (16 proteins, 14 organisms):
- Bos taurus (Bovine): DDO, D-aspartate oxidase (P31228; physiological direction left-to-right; experimental; PMID:10209293, PMID:1555574, PMID:2901415, PMID:3611051, PMID:7915543, PMID:8773567)
- Caenorhabditis elegans: ddo-3, D-aspartate oxidase 3 (O01739; physiological direction left-to-right; experimental; PMID:20564561); ddo-1, D-aspartate oxidase 1 (O45307; physiological direction left-to-right; experimental; PMID:17140416, PMID:20564561, PMID:32376478); ddo-2, D-aspartate oxidase 2 (Q19564; physiological direction left-to-right; experimental; PMID:20564561, PMID:20603179)
- Cryptococcus deuterogattii (strain R265) (Cryptococcus gattii VGII (strain R265)): DAO1, D-aspartate oxidase (C0HMB1; physiological direction left-to-right; experimental; PMID:26132227)
- Homo sapiens (Human): DDO, D-aspartate oxidase (Q99489; physiological direction left-to-right; experimental; PMID:20603179, PMID:23391306, PMID:25747990, PMID:28393897, PMID:28560262, PMID:28629864, PMID:29292239, PMID:31914658, PMID:32553892, PMID:9163533)
- Mus musculus (Mouse): Ddo, D-aspartate oxidase (Q922Z0; physiological direction left-to-right; experimental; PMID:16516413, PMID:17469229, PMID:18235994, PMID:20567862, PMID:20603179, PMID:25747990, PMID:28393897, PMID:29292239, PMID:32553892)
- Octopus vulgaris (Common octopus): DDO, D-aspartate oxidase (A0A7E6FSU6; physiological direction left-to-right; experimental; PMID:7915543)
- Rattus norvegicus (Rat): Ddo, D-aspartate oxidase (D3ZDM7; physiological direction left-to-right; experimental; PMID:25747990, PMID:29292239, PMID:32376478)
- Sus scrofa (Pig): DDO, D-aspartate oxidase (A3KCL7; physiological direction left-to-right; experimental; PMID:16751595, PMID:17234685)
- Talaromyces thermophilus: DDO, D-aspartate oxidase (C0HMB0; physiological direction left-to-right; experimental; PMID:30937498)
- Vanrija humicola (Yeast) (Cryptococcus humicola): DDO, D-aspartate oxidase (Q75WF1; physiological direction left-to-right; experimental; PMID:15115779, PMID:26519738, PMID:8645733)
- Zea mays (Maize): DAO, D-amino-acid oxidase (C0PBF8; physiological direction left-to-right; experimental; PMID:19267668)
- Caenorhabditis briggsae: ddo-2, D-aspartate oxidase 2 (A8WXM1; physiological direction left-to-right; by similarity)
- Cryptococcus neoformans (strain H99 / ATCC 208821 / CBS 10515 / FGSC 9487) (Cryptococcus neoformans var. grubii serotype A): DAO1, D-aspartate oxidase (J9VRT1; physiological direction left-to-right; by similarity)
- Komagataella phaffii (strain GS115 / ATCC 20864) (Yeast) (Pichia pastoris): DDO, D-aspartate oxidase (C4R6B0; physiological direction left-to-right; curator inference; PMID:20550580)

Literature: PMID:20564561, PMID:17234685
